Pathway figure: Extracellular vesicles from colorectal cancer cells promote metastasis via the NOD1 signalling pathway
Paper: Extracellular vesicles from colorectal cancer cells promote metastasis via the NOD1 signalling pathway. Xiduan Wei, et al. J Extracell Vesicles. 2022 Sep;11(9):e12264. PMC9448875, F7
Text mining of the figure suggests these Homo sapiens genes: NOD1, CCL2, CCL1, CDC42
Text mining of the figure suggests these Mus musculus genes: Nod1, Ccl2, Ie, Ccl1, Cdc42

Caption: Proposed working model of CRC‐EV‐mediated NOD1 activation in promoting liver metastasis of CRC. EVs derived from CRC cells carry a high cargo of CDC42. When CRC‐EVs are transported into macrophages, CDC42 is delivered from CRC‐EVs to cells and switched to a GTP‐bound active state, which mediates NOD1 activation, with consequent RIP2 phosphorylation; it triggers downstream NF‐κB and p38‐MAPK‐dependent inflammatory cytokine and chemokine (i.e., IL‐6, CCL1 and CCL2) release, which promotes CRC metastasis
